Regulon: ManR regulon
Organism: Stenotrophomonas maltophilia K279a
Source: RegPrecise 3
Regulator type: Transcription factor
Regulation mode: repressor
Size: 8 genes in 3 operons
Method: comparative genomics reconstruction; positions are relative to the first gene's start codon
Biological process: Mannosides utilization; Mannose utilization
Effector: Mannose
Regulator family: LacI
Regulator locus tag: Smlt2181
Regulog: ManR - Xanthomonadales

Regulated operons:
- omp(Man). Sites: CGCTTAGATCGATCCAAGAC at -183 (score 5.1); AAATTAGATCGATTCAAGTT at -62 (score 5.7). Genes: omp(Man) (Smlt2179): Mannosides-regulated TonB-dependent outer membrane receptor.
- mnnA-manR-manP-manK2-manI2-mnnB. Site: TACTTGAATCGATCTAAATT at -144 (score 5.6). Genes: mnnA (Smlt2180): Alpha-1,2-mannosidase; manR (Smlt2181): Mannose utilization transcriptional regulator ManR, LacI family; manP (Smlt2182): Predicted mannose transporter, GGP family; manK2 (Smlt2183): Fructokinase in mannoside utilization gene cluster (EC 2.7.1.4); manI2 (Smlt2184): D-mannose isomerase (EC 5.3.1.7); mnnB (Smlt2185): Beta-mannosidase (EC 3.2.1.25).
- omp(Man)-2. Sites: AGTTTGGATCGATCCACAGG at -123 (score 5.4); GTCTTGAACCGATCCAGGTG at -87 (score 4). Genes: omp(Man)-2 (Smlt2175): Mannosides-regulated TonB-dependent outer membrane receptor.
